Pathway figure: Ca2+ induces autophagy
Paper: Regulation of autophagy by Ca2+. Fang Sun, et al. Tumour Biol. 2016 Dec;37(12):15467-15476. PMC5250648, F2
Possible Homo sapiens genes, matched automatically to the figure's text: LRRK2, MTOR, TFEB, MCOLN3

Caption: Ca2+ induces autophagy. The cytosolic calcium concentration can be elevated by multiple factors, including Ca2+-mobilizing agents, the sarcoplasmic/endoplasmic reticulum Ca2+ ATPase (SERCA) inhibitors, or other autophagy inducers (such as starvation and rapamycin). These factors stimulate IP3R-mediated Ca2+ release from the ER. Stimulus-induced Ca2+ release could be blunted by the Ca2+ chelator, BAPTA, or Bcl-2. Increased cytosolic Ca2+ can trigger autophagy through various mechanisms; the activation of CaMKKβ by Ca2+ stimulates the AMPK-mediated suppression of mTOR signaling. The overexpression of LRRK2 promotes Ca2+ release from lysosomal stores and then initiates autophagy through the Ca2+/CaMKKβ/AMPK pathway, but this effect is mTOR-independent. Ca2+-activated autophagy can also be AMPK-independent. PKCθ activation followed by elevated Ca2+ is required for ER stress-induced autophagy. Ca2+-ERK pathway is also involved in autophagy induction, which may be associated with the phosphorylation of Bcl-2, thereby resulting in Beclin 1 release from Bcl-2. In addition, Ca2+ can activate DAPK, which phosphorylates Beclin 1, thereby mediating its dissociation from Bcl-2. Vps34 may also be activated by Ca2+, although this activation is still debated. Lysosomal Ca2+signaling could also induce autophagy. TRPML3, a Ca2+-permeable channel mainly expressed in lysosomes, facilitates autophagosome maturation by providing Ca2+ in the fusion process through a specific interaction with Atg8. MCOLN1 and lysosomal Ca2+ channel could induce autophagy by activating the calcineurin and its substrate TFEB. Furthermore, the plasma membrane Ca2+ channel MCOLN3 also activates autophagy
